Organism: Methanosphaera stadtmanae (strain ATCC 43021 / DSM 3091 / JCM 11832 / MCB-3)

Sub-pathway: dUMP from dCTP
Step 1 of 1: dCTP deaminase, dUMP-forming, gene dcd (Msp_1048), UniProt Q2NFH1, EC 3.5.4.30
  dCTP + 2 H2O = dUMP + NH4(+) + diphosphate [RHEA:19205]
  Evidence for the pathway: by sequence model

Pathway: dUMP biosynthesis (pyrimidine metabolism) in Methanosphaera stadtmanae (strain ATCC 43021 / DSM 3091 / JCM 11832 / MCB-3).
